sodium iodate
Mus musculus, Comparative Toxicogenomics Database, MeSH C032285

Interactions in context:
- XBP1 protein affects the susceptibility to sodium iodate (PMID 24053669)

Effects on cell and tissue processes:
- sodium iodate results in increased apoptotic process, in Retinal Pigment Epithelium (PMID 24053669)
- XBP1 protein affects the reaction [sodium iodate results in increased apoptotic process], in Retinal Pigment Epithelium (PMID 24053669)
- [XBP1 protein affects the susceptibility to sodium iodate] which results in increased apoptotic process, in Photoreceptor Cells (PMID 24053669)
- sodium iodate affects phosphatidylcholine metabolic process, in Retina (PMID 33465374)
- [sodium iodate affects phosphatidylcholine metabolic process] which affects the abundance of Phosphatidylcholines, in Retina (PMID 33465374)
- sodium iodate affects phosphatidylethanolamine metabolic process, in Retina (PMID 33465374)
- [sodium iodate affects phosphatidylethanolamine metabolic process] which affects the abundance of Phosphatidylethanolamines, in Retina (PMID 33465374)
